ZSCAN20: innate immunity interactions
Curated in InnateDB. Organism: Homo sapiens.

- ZNF396 interacts with ZSCAN20 (physical association). anti tag coimmunoprecipitation, epithelial cell, embryonic kidney cell line, PMID 26186194
- ZNF397 interacts with ZSCAN20 (physical association). anti tag coimmunoprecipitation, epithelial cell, embryonic kidney cell line, PMID 26186194
- ZNF434 interacts with ZSCAN20 (physical association). anti tag coimmunoprecipitation, epithelial cell, embryonic kidney cell line, PMID 26186194
- ZSCAN20 interacts with ADNP (physical association). anti tag coimmunoprecipitation, epithelial cell, embryonic kidney cell line, PMID 26186194
- ZSCAN20 interacts with ANXA1 (physical association). anti tag coimmunoprecipitation, epithelial cell, embryonic kidney cell line, PMID 26186194
- ZSCAN20 interacts with CALML5 (physical association). anti tag coimmunoprecipitation, epithelial cell, embryonic kidney cell line, PMID 26186194
- ZSCAN20 interacts with CAPG (physical association). anti tag coimmunoprecipitation, epithelial cell, embryonic kidney cell line, PMID 26186194
- ZSCAN20 interacts with EPPK1 (physical association). anti tag coimmunoprecipitation, epithelial cell, embryonic kidney cell line, PMID 26186194
- ZSCAN20 interacts with EVPL (physical association). anti tag coimmunoprecipitation, epithelial cell, embryonic kidney cell line, PMID 26186194
- ZSCAN20 interacts with HAL (physical association). anti tag coimmunoprecipitation, epithelial cell, embryonic kidney cell line, PMID 26186194
- ZSCAN20 interacts with HIST1H2AG (physical association). anti tag coimmunoprecipitation, epithelial cell, embryonic kidney cell line, PMID 26186194
- ZSCAN20 interacts with HMOX1 (physical association). anti tag coimmunoprecipitation, epithelial cell, embryonic kidney cell line, PMID 26186194
- ZSCAN20 interacts with IGHG1 (physical association). anti tag coimmunoprecipitation, epithelial cell, embryonic kidney cell line, PMID 26186194
- ZSCAN20 interacts with IGHG2 (physical association). anti tag coimmunoprecipitation, epithelial cell, embryonic kidney cell line, PMID 26186194
- ZSCAN20 interacts with IGKC (physical association). anti tag coimmunoprecipitation, epithelial cell, embryonic kidney cell line, PMID 26186194
- ZSCAN20 interacts with IVL (physical association). anti tag coimmunoprecipitation, epithelial cell, embryonic kidney cell line, PMID 26186194
- ZSCAN20 interacts with KLK10 (physical association). anti tag coimmunoprecipitation, epithelial cell, embryonic kidney cell line, PMID 26186194
- ZSCAN20 interacts with PGBD1 (physical association). anti tag coimmunoprecipitation, epithelial cell, embryonic kidney cell line, PMID 26186194
- ZSCAN20 interacts with POF1B (physical association). anti tag coimmunoprecipitation, epithelial cell, embryonic kidney cell line, PMID 26186194
- ZSCAN20 interacts with PPL (physical association). anti tag coimmunoprecipitation, epithelial cell, embryonic kidney cell line, PMID 26186194
- ZSCAN20 interacts with SBSN (physical association). anti tag coimmunoprecipitation, epithelial cell, embryonic kidney cell line, PMID 26186194
- ZSCAN20 interacts with SCAND1 (physical association). anti tag coimmunoprecipitation, epithelial cell, embryonic kidney cell line, PMID 26186194
- ZSCAN20 interacts with SCAND3 (physical association). anti tag coimmunoprecipitation, epithelial cell, embryonic kidney cell line, PMID 26186194
- ZSCAN20 interacts with SERPINB3 (physical association). anti tag coimmunoprecipitation, epithelial cell, embryonic kidney cell line, PMID 26186194
- ZSCAN20 interacts with SERPINB4 (physical association). anti tag coimmunoprecipitation, epithelial cell, embryonic kidney cell line, PMID 26186194
- ZSCAN20 interacts with TRIM29 (physical association). anti tag coimmunoprecipitation, epithelial cell, embryonic kidney cell line, PMID 26186194
- ZSCAN20 interacts with TYMP (physical association). anti tag coimmunoprecipitation, epithelial cell, embryonic kidney cell line, PMID 26186194
- ZSCAN20 interacts with ZKSCAN1 (physical association). anti tag coimmunoprecipitation, epithelial cell, embryonic kidney cell line, PMID 26186194
- ZSCAN20 interacts with ZKSCAN3 (physical association). anti tag coimmunoprecipitation, epithelial cell, embryonic kidney cell line, PMID 26186194
- ZSCAN20 interacts with ZKSCAN4 (physical association). anti tag coimmunoprecipitation, epithelial cell, embryonic kidney cell line, PMID 26186194
- ZSCAN20 interacts with ZKSCAN5 (physical association). anti tag coimmunoprecipitation, epithelial cell, embryonic kidney cell line, PMID 26186194
- ZSCAN20 interacts with ZNF174 (physical association). anti tag coimmunoprecipitation, epithelial cell, embryonic kidney cell line, PMID 26186194
- ZSCAN20 interacts with ZNF192 (physical association). anti tag coimmunoprecipitation, epithelial cell, embryonic kidney cell line, PMID 26186194
- ZSCAN20 interacts with ZNF197 (physical association). anti tag coimmunoprecipitation, epithelial cell, embryonic kidney cell line, PMID 26186194
- ZSCAN20 interacts with ZNF213 (physical association). anti tag coimmunoprecipitation, epithelial cell, embryonic kidney cell line, PMID 26186194
- ZSCAN20 interacts with ZNF215 (physical association). anti tag coimmunoprecipitation, epithelial cell, embryonic kidney cell line, PMID 26186194
- ZSCAN20 interacts with ZNF232 (physical association). anti tag coimmunoprecipitation, epithelial cell, embryonic kidney cell line, PMID 26186194
- ZSCAN20 interacts with ZNF24 (physical association). anti tag coimmunoprecipitation, epithelial cell, embryonic kidney cell line, PMID 26186194
- ZSCAN20 interacts with ZNF263 (physical association). anti tag coimmunoprecipitation, epithelial cell, embryonic kidney cell line, PMID 26186194
- ZSCAN20 interacts with ZNF394 (physical association). anti tag coimmunoprecipitation, epithelial cell, embryonic kidney cell line, PMID 26186194
- ZSCAN20 interacts with ZNF445 (physical association). anti tag coimmunoprecipitation, epithelial cell, embryonic kidney cell line, PMID 26186194
- ZSCAN20 interacts with ZNF449 (physical association). anti tag coimmunoprecipitation, epithelial cell, embryonic kidney cell line, PMID 26186194
- ZSCAN20 interacts with ZNF498 (physical association). anti tag coimmunoprecipitation, epithelial cell, embryonic kidney cell line, PMID 26186194
- ZSCAN20 interacts with ZSCAN18 (physical association). anti tag coimmunoprecipitation, epithelial cell, embryonic kidney cell line, PMID 26186194
- ZSCAN20 interacts with ZSCAN21 (physical association). anti tag coimmunoprecipitation, epithelial cell, embryonic kidney cell line, PMID 26186194
- ZSCAN20 interacts with ZSCAN22 (physical association). anti tag coimmunoprecipitation, epithelial cell, embryonic kidney cell line, PMID 26186194
- ZSCAN20 interacts with ZSCAN23 (physical association). anti tag coimmunoprecipitation, epithelial cell, embryonic kidney cell line, PMID 26186194
- ZSCAN20 interacts with ZSCAN29 (physical association). anti tag coimmunoprecipitation, epithelial cell, embryonic kidney cell line, PMID 26186194
- ZSCAN20 interacts with ZSCAN30 (physical association). anti tag coimmunoprecipitation, epithelial cell, embryonic kidney cell line, PMID 26186194